Organism: Homo sapiens

Receptors in cell-cell communication lists:
- EGFR (Epidermal growth factor receptor): listed by MetaLinksDB; metabolite binding; score 315
- ESR2 (Estrogen receptor beta): listed by MetaLinksDB; metabolite binding; score 489

Ligand: Hexachlorophene